Glycerophospholipid Metabolism in Escherichia coli CFT073 (part 2 of 2)
Subsystem of ic_1306, a genome-scale metabolic model of Escherichia coli CFT073. It holds 246 reactions and 24 genes.

reaction | equation | compartment | EC | gene rule | PMID
2AGPGAT180: 2-acyl-glycerophospho-glycerol acyltransferase (n-C18:0) | 2-Acyl-sn-glycero-3-phosphoglycerol (n-C18:0) + ATP + Octadecanoate (n-C18:0) => AMP + Phosphatidylglycerol (dioctadecanoyl, n-C18:0) + Diphosphate | cytosol | - | C_RS16290 | -
ALR4x: Aldose reductase (acetol) | Acetol cytosol + H+ + NADH => (R)-Propane-1,2-diol + NAD+ | cytosol | - | gldA | -
GPDDA1: Glycerophosphodiester phosphodiesterase (Glycerophosphocholine) | Sn-Glycero-3-phosphocholine + H2O => Choline + Glycerol 3-phosphate + H+ | cytosol | 3.1.4.46, 3.1.4.2 | C_RS20055 | -
GPDDA3: Glycerophosphodiester phosphodiesterase (Glycerophosphoserine) | Glycerophosphoserine + H2O => Glycerol 3-phosphate + H+ + L-Serine | cytosol | 3.1.4.46 | C_RS20055 | -
GPDDA5: Glycerophosphodiester phosphodiesterase (Glycerophosphoinositol) | Sn-Glycero-3-phospho-1-inositol + H2O => Glycerol 3-phosphate + H+ + Myo-Inositol | cytosol | 3.1.4.44 | C_RS20055 | -
GPDDA1pp: Glycerophosphodiester phosphodiesterase (Glycerophosphocholine) | Sn-Glycero-3-phosphocholine + H2O => Choline + Glycerol 3-phosphate + H+ | periplasm | 3.1.4.46, 3.1.4.2 | C_RS13195 | -
GPDDA3pp: Glycerophosphodiester phosphodiesterase (Glycerophosphoserine) | Glycerophosphoserine + H2O => Glycerol 3-phosphate + H+ + L-Serine | periplasm | 3.1.4.46 | C_RS13195 | -
GPDDA5pp: Glycerophosphodiester phosphodiesterase (Glycerophosphoinositol) | Sn-Glycero-3-phospho-1-inositol + H2O => Glycerol 3-phosphate + H+ + Myo-Inositol | periplasm | 3.1.4.44 | C_RS13195 | -
LPLIPAL2A120: Lysophospholipase L2 (2-acylglycerophosphotidate, n-C12:0) | 2-dodecanoyl-sn-glycerol 3-phosphate + H2O => Dodecanoate (n-C12:0) + Glycerol 3-phosphate + 2 H+ | cytosol | 3.1.1.5 | C_RS22430 | -
LPLIPAL2A140: Lysophospholipase L2 (2-acylglycerophosphotidate, n-C14:0) | 2-tetradecanoyl-sn-glycerol 3-phosphate + H2O => Glycerol 3-phosphate + 2 H+ + Tetradecanoate (n-C14:0) | cytosol | 3.1.1.5 | C_RS22430 | -
LPLIPAL2A141: Lysophospholipase L2 (2-acylglycerophosphotidate, n-C14:1) | 2-tetradec-7-enoyl-sn-glycerol 3-phosphate + H2O => Glycerol 3-phosphate + 2 H+ + Tetradecenoate (n-C14:1) | cytosol | 3.1.1.5 | C_RS22430 | -
LPLIPAL2A160: Lysophospholipase L2 (2-acylglycerophosphotidate, n-C16:0) | 2-hexadecanoyl-sn-glycerol 3-phosphate + H2O => Glycerol 3-phosphate + 2 H+ + Hexadecanoate (n-C16:0) | cytosol | 3.1.1.5 | C_RS22430 | -
LPLIPAL2A161: Lysophospholipase L2 (2-acylglycerophosphotidate, n-C16:1) | 2-hexadec-9-enoyl-sn-glycerol 3-phosphate + H2O => Glycerol 3-phosphate + 2 H+ + Hexadecenoate (n-C16:1) | cytosol | - | C_RS22430 | -
LPLIPAL2A180: Lysophospholipase L2 (2-acylglycerophosphotidate, n-C18:0) | 2-octadecanoyl-sn-glycerol 3-phosphate + H2O => Glycerol 3-phosphate + 2 H+ + Octadecanoate (n-C18:0) | cytosol | 3.1.1.5 | C_RS22430 | -
LPLIPAL2A181: Lysophospholipase L2 (2-acylglycerophosphotidate, n-C18:1) | 2-octadec-11-enoyl-sn-glycerol 3-phosphate + H2O => Glycerol 3-phosphate + 2 H+ + Octadecenoate (n-C18:1) | cytosol | - | C_RS22430 | -
PGPP160pp: Phosphatidylglycerol phosphate phosphatase (periplasm, n-C16:0) | H2O + Phosphatidylglycerophosphate (dihexadecanoyl, n-C16:0) => Phosphatidylglycerol (dihexadecanoyl, n-C16:0) + Phosphate | periplasm | 3.1.3.27 | C_RS02440 or C_RS08185 | -
CLPNS160pp: Cardiolipin synthase (periplasmic, n-C16:0) | 2 Phosphatidylglycerol (dihexadecanoyl, n-C16:0) <=> Cardiolipin (tetrahexadecanoyl, n-C16:0) + Glycerol | periplasm | - | C_RS04120 or C_RS08015 | -
CLPNH160pp: Cardiolipin hydrolase (periplasm, n-C16:0) | Cardiolipin (tetrahexadecanoyl, n-C16:0) + H2O => H+ + 1,2-dihexadecanoyl-sn-glycerol 3-phosphate + Phosphatidylglycerol (dihexadecanoyl, n-C16:0) | periplasm | - | - | -
PLIPA1A160pp: Phospholipase A1 (phosphatidate, n-C16:0) (periplasm) | H2O + 1,2-dihexadecanoyl-sn-glycerol 3-phosphate => 2-hexadecanoyl-sn-glycerol 3-phosphate + Hexadecanoate (n-C16:0) | periplasm | 3.1.1.32 | C_RS22410 | -
PAPA160pp: Phosphatidate phosphatase (periplasmic, n-C16:0) | H2O + 1,2-dihexadecanoyl-sn-glycerol 3-phosphate => 1,2-Diacyl-sn-glycerol (dihexadecanoyl, n-C16:0) + Phosphate | periplasm | 3.1.3.4 | C_RS08185 | -
PLIPA2A160pp: Phospholipase A2 (phosphatidate, n-C16:0) (periplasm) | H2O + 1,2-dihexadecanoyl-sn-glycerol 3-phosphate => 1-hexadecanoyl-sn-glycerol 3-phosphate + H+ + Hexadecanoate (n-C16:0) | periplasm | 3.1.1.4 | C_RS22410 | -
LPLIPAL1A160pp: Lysophospholipase L1 (2-acylglycerophosphotidate, n-C16:0) (periplasm) | 1-hexadecanoyl-sn-glycerol 3-phosphate + H2O => Glycerol 3-phosphate + H+ + Hexadecanoate (n-C16:0) | periplasm | 3.1.1.5 | C_RS02835 | -
PLIPA1G160pp: Phospholipase A1 (phosphatidylglycerol, n-C16:0) (periplasm) | H2O + Phosphatidylglycerol (dihexadecanoyl, n-C16:0) => 2-Acyl-sn-glycero-3-phosphoglycerol (n-C16:0) + H+ + Hexadecanoate (n-C16:0) | periplasm | - | C_RS22410 | -
PLIPA2G160pp: Phospholipase A2 (phosphatidylglycerol, n-C16:0) (periplasm) | H2O + Phosphatidylglycerol (dihexadecanoyl, n-C16:0) => 1-Acyl-sn-glycero-3-phosphoglycerol (n-C16:0) + H+ + Hexadecanoate (n-C16:0) | periplasm | - | C_RS22410 | -
LPLIPAL1G160pp: Lysophospholipase L1 (2-acylglycerophosphoglycerol, n-C16:0) (periplasm) | 1-Acyl-sn-glycero-3-phosphoglycerol (n-C16:0) + H2O => Glycerophosphoglycerol + H+ + Hexadecanoate (n-C16:0) | periplasm | - | C_RS02835 | -
GPDDA4pp: Glycerophosphodiester phosphodiesterase (Glycerophosphoglycerol) | Glycerophosphoglycerol + H2O => Glycerol 3-phosphate + Glycerol + H+ | periplasm | 3.1.4.46 | C_RS13195 | -
CLPNS120pp: Cardiolipin synthase (periplasmic, n-C12:0) | 2 Phosphatidylglycerol (didodecanoyl, n-C12:0) <=> Cardiolipin (tetradodecanoyl, n-C12:0) + Glycerol | periplasm | - | C_RS04120 or C_RS08015 | -
CLPNH120pp: Cardiolipin hydrolase (periplasm, n-C12:0) | Cardiolipin (tetradodecanoyl, n-C12:0) + H2O => H+ + 1,2-didodecanoyl-sn-glycerol 3-phosphate + Phosphatidylglycerol (didodecanoyl, n-C12:0) | periplasm | - | - | -
PAPA120pp: Phosphatidate phosphatase (periplasmic, n-C12:0) | H2O + 1,2-didodecanoyl-sn-glycerol 3-phosphate => 1,2-Diacyl-sn-glycerol (didodecanoyl, n-C12:0) + Phosphate | periplasm | - | C_RS08185 | -
PLIPA1A120pp: Phospholipase A1 (phosphatidate, n-C12:0) (periplasm) | H2O + 1,2-didodecanoyl-sn-glycerol 3-phosphate => 2-dodecanoyl-sn-glycerol 3-phosphate + Dodecanoate (n-C12:0) | periplasm | 3.1.1.32 | C_RS22410 | -
PLIPA2A120pp: Phospholipase A2 (phosphatidate, n-C12:0) (periplasm) | H2O + 1,2-didodecanoyl-sn-glycerol 3-phosphate => 1-dodecanoyl-sn-glycerol 3-phosphate + Dodecanoate (n-C12:0) + H+ | periplasm | 3.1.1.4 | C_RS22410 | -
LPLIPAL1A120pp: Lysophospholipase L1 (2-acylglycerophosphotidate, n-C12:0) (periplasm) | 1-dodecanoyl-sn-glycerol 3-phosphate + H2O => Dodecanoate (n-C12:0) + Glycerol 3-phosphate + H+ | periplasm | 3.1.1.5 | C_RS02835 | -
PLIPA1G120pp: Phospholipase A1 (phosphatidylglycerol, n-C12:0) (periplasm) | H2O + Phosphatidylglycerol (didodecanoyl, n-C12:0) => 2-Acyl-sn-glycero-3-phosphoglycerol (n-C12:0) + Dodecanoate (n-C12:0) + H+ | periplasm | - | C_RS22410 | -
PLIPA2G120pp: Phospholipase A2 (phosphatidylglycerol, n-C12:0) (periplasm) | H2O + Phosphatidylglycerol (didodecanoyl, n-C12:0) => 1-Acyl-sn-glycero-3-phosphoglycerol (n-C12:0) + Dodecanoate (n-C12:0) + H+ | periplasm | - | C_RS22410 | -
LPLIPAL1G120pp: Lysophospholipase L1 (2-acylglycerophosphoglycerol, n-C12:0) (periplasm) | 1-Acyl-sn-glycero-3-phosphoglycerol (n-C12:0) + H2O => Dodecanoate (n-C12:0) + Glycerophosphoglycerol + H+ | periplasm | - | C_RS02835 | -
CLPNS140pp: Cardiolipin synthase (periplasmic, n-C14:0) | 2 Phosphatidylglycerol (ditetradecanoyl, n-C14:0) <=> Cardiolipin (tetratetradecanoyl, n-C14:0) + Glycerol | periplasm | - | C_RS08015 or C_RS04120 | -
CLPNH140pp: Cardiolipin hydrolase (periplasm, n-C14:0) | Cardiolipin (tetratetradecanoyl, n-C14:0) + H2O => H+ + 1,2-ditetradecanoyl-sn-glycerol 3-phosphate + Phosphatidylglycerol (ditetradecanoyl, n-C14:0) | periplasm | - | - | -
PAPA140pp: Phosphatidate phosphatase (periplasmic, n-C14:0) | H2O + 1,2-ditetradecanoyl-sn-glycerol 3-phosphate => 1,2-Diacyl-sn-glycerol (ditetradecanoyl, n-C14:0) + Phosphate | periplasm | - | C_RS08185 | -
PLIPA1A140pp: Phospholipase A1 (phosphatidate, n-C14:0) (periplasm) | H2O + 1,2-ditetradecanoyl-sn-glycerol 3-phosphate => 2-tetradecanoyl-sn-glycerol 3-phosphate + Tetradecanoate (n-C14:0) | periplasm | 3.1.1.32 | C_RS22410 | -
PLIPA2A140pp: Phospholipase A2 (phosphatidate, n-C14:0) (periplasm) | H2O + 1,2-ditetradecanoyl-sn-glycerol 3-phosphate => 1-tetradecanoyl-sn-glycerol 3-phosphate + H+ + Tetradecanoate (n-C14:0) | periplasm | 3.1.1.4 | C_RS22410 | -
LPLIPAL1A140pp: Lysophospholipase L1 (2-acylglycerophosphotidate, n-C14:0) (periplasm) | 1-tetradecanoyl-sn-glycerol 3-phosphate + H2O => Glycerol 3-phosphate + H+ + Tetradecanoate (n-C14:0) | periplasm | 3.1.1.5 | C_RS02835 | -
PLIPA1G140pp: Phospholipase A1 (phosphatidylglycerol, n-C14:0) (periplasm) | H2O + Phosphatidylglycerol (ditetradecanoyl, n-C14:0) => 2-Acyl-sn-glycero-3-phosphoglycerol (n-C14:0) + H+ + Tetradecanoate (n-C14:0) | periplasm | - | C_RS22410 | -
PLIPA2G140pp: Phospholipase A2 (phosphatidylglycerol, n-C14:0) (periplasm) | H2O + Phosphatidylglycerol (ditetradecanoyl, n-C14:0) => 1-Acyl-sn-glycero-3-phosphoglycerol (n-C14:0) + H+ + Tetradecanoate (n-C14:0) | periplasm | - | C_RS22410 | -
LPLIPAL1G140pp: Lysophospholipase L1 (2-acylglycerophosphoglycerol, n-C14:0) (periplasm) | 1-Acyl-sn-glycero-3-phosphoglycerol (n-C14:0) + H2O => Glycerophosphoglycerol + H+ + Tetradecanoate (n-C14:0) | periplasm | - | C_RS02835 | -
CLPNS141pp: Cardiolipin synthase (periplasmic, n-C14:1) | 2 Phosphatidylglycerol (ditetradec-7-enoyl, n-C14:1) <=> Cardiolipin (tetratetradec-7-enoyl, n-C14:1) + Glycerol | periplasm | - | C_RS04120 or C_RS08015 | -
CLPNH141pp: Cardiolipin hydrolase (periplasm, n-C14:1) | Cardiolipin (tetratetradec-7-enoyl, n-C14:1) + H2O => H+ + 1,2-ditetradec-7-enoyl-sn-glycerol 3-phosphate + Phosphatidylglycerol (ditetradec-7-enoyl, n-C14:1) | periplasm | - | - | -
PLIPA1A141pp: Phospholipase A1 (phosphatidate, n-C14:1) (periplasm) | H2O + 1,2-ditetradec-7-enoyl-sn-glycerol 3-phosphate => 2-tetradec-7-enoyl-sn-glycerol 3-phosphate + Tetradecenoate (n-C14:1) | periplasm | 3.1.1.32 | C_RS22410 | -
PAPA141pp: Phosphatidate phosphatase (periplasmic, n-C14:1) | H2O + 1,2-ditetradec-7-enoyl-sn-glycerol 3-phosphate => 1,2-Diacyl-sn-glycerol (ditetradec-7-enoyl, n-C14:1) + Phosphate | periplasm | - | C_RS08185 | -
PLIPA2A141pp: Phospholipase A2 (phosphatidate, n-C14:1) (periplasm) | H2O + 1,2-ditetradec-7-enoyl-sn-glycerol 3-phosphate => 1-tetradec-7-enoyl-sn-glycerol 3-phosphate + H+ + Tetradecenoate (n-C14:1) | periplasm | 3.1.1.4 | C_RS22410 | -
LPLIPAL1A141pp: Lysophospholipase L1 (2-acylglycerophosphotidate, n-C14:1) (periplasm) | 1-tetradec-7-enoyl-sn-glycerol 3-phosphate + H2O => Glycerol 3-phosphate + H+ + Tetradecenoate (n-C14:1) | periplasm | 3.1.1.5 | C_RS02835 | -
PLIPA1G141pp: Phospholipase A1 (phosphatidylglycerol, n-C14:1) (periplasm) | H2O + Phosphatidylglycerol (ditetradec-7-enoyl, n-C14:1) => 2-Acyl-sn-glycero-3-phosphoglycerol (n-C14:1) + H+ + Tetradecenoate (n-C14:1) | periplasm | - | C_RS22410 | -
PLIPA2G141pp: Phospholipase A2 (phosphatidylglycerol, n-C14:1) (periplasm) | H2O + Phosphatidylglycerol (ditetradec-7-enoyl, n-C14:1) => 1-Acyl-sn-glycero-3-phosphoglycerol (n-C14:1) + H+ + Tetradecenoate (n-C14:1) | periplasm | - | C_RS22410 | -
LPLIPAL1G141pp: Lysophospholipase L1 (2-acylglycerophosphoglycerol, n-C14:1) (periplasm) | 1-Acyl-sn-glycero-3-phosphoglycerol (n-C14:1) + H2O => Glycerophosphoglycerol + H+ + Tetradecenoate (n-C14:1) | periplasm | - | C_RS02835 | -
CLPNS161pp: Cardiolipin synthase (periplasmic, n-C16:1) | 2 Phosphatidylglycerol (dihexadec-9-enoyl, n-C16:1) <=> Cardiolipin (tetrahexadec-9-enoyl, n-C16:1) + Glycerol | periplasm | - | C_RS08015 or C_RS04120 | -
CLPNH161pp: Cardiolipin hydrolase (periplasm, n-C16:1) | Cardiolipin (tetrahexadec-9-enoyl, n-C16:1) + H2O => H+ + 1,2-dihexadec-9-enoyl-sn-glycerol 3-phosphate + Phosphatidylglycerol (dihexadec-9-enoyl, n-C16:1) | periplasm | - | - | -
PLIPA1A161pp: Phospholipase A1 (phosphatidate, n-C16:1) (periplasm) | H2O + 1,2-dihexadec-9-enoyl-sn-glycerol 3-phosphate => 2-hexadec-9-enoyl-sn-glycerol 3-phosphate + Hexadecenoate (n-C16:1) | periplasm | - | C_RS22410 | -
PAPA161pp: Phosphatidate phosphatase (periplasmic, n-C16:1) | H2O + 1,2-dihexadec-9-enoyl-sn-glycerol 3-phosphate => 1,2-Diacyl-sn-glycerol (dihexadec-9-enoyl, n-C16:1) + Phosphate | periplasm | - | C_RS08185 | -
PLIPA2A161pp: Phospholipase A2 (phosphatidate, n-C16:1) (periplasm) | H2O + 1,2-dihexadec-9-enoyl-sn-glycerol 3-phosphate => 1-hexadec-9-enoyl-sn-glycerol 3-phosphate + H+ + Hexadecenoate (n-C16:1) | periplasm | - | C_RS22410 | -
LPLIPAL1A161pp: Lysophospholipase L1 (2-acylglycerophosphotidate, n-C16:1) (periplasm) | 1-hexadec-9-enoyl-sn-glycerol 3-phosphate + H2O => Glycerol 3-phosphate + H+ + Hexadecenoate (n-C16:1) | periplasm | - | C_RS02835 | -
PLIPA1G161pp: Phospholipase A1 (phosphatidylglycerol, n-C16:1) (periplasm) | H2O + Phosphatidylglycerol (dihexadec-9-enoyl, n-C16:1) => 2-Acyl-sn-glycero-3-phosphoglycerol (n-C16:1) + H+ + Hexadecenoate (n-C16:1) | periplasm | - | C_RS22410 | -
PLIPA2G161pp: Phospholipase A2 (phosphatidylglycerol, n-C16:1) (periplasm) | H2O + Phosphatidylglycerol (dihexadec-9-enoyl, n-C16:1) => 1-Acyl-sn-glycero-3-phosphoglycerol (n-C16:1) + H+ + Hexadecenoate (n-C16:1) | periplasm | - | C_RS22410 | -
LPLIPAL1G161pp: Lysophospholipase L1 (2-acylglycerophosphoglycerol, n-C16:1) (periplasm) | 1-Acyl-sn-glycero-3-phosphoglycerol (n-C16:1) + H2O => Glycerophosphoglycerol + H+ + Hexadecenoate (n-C16:1) | periplasm | - | C_RS02835 | -
CLPNS180pp: Cardiolipin synthase (periplasmic, n-C18:0) | 2 Phosphatidylglycerol (dioctadecanoyl, n-C18:0) <=> Cardiolipin (tetraoctadecanoyl, n-C18:0) + Glycerol | periplasm | - | C_RS04120 or C_RS08015 | -
CLPNH180pp: Cardiolipin hydrolase (periplasm, n-C18:0) | Cardiolipin (tetraoctadecanoyl, n-C18:0) + H2O => H+ + 1,2-dioctadecanoyl-sn-glycerol 3-phosphate + Phosphatidylglycerol (dioctadecanoyl, n-C18:0) | periplasm | - | - | -
PAPA180pp: Phosphatidate phosphatase (periplasmic, n-C18:0) | H2O + 1,2-dioctadecanoyl-sn-glycerol 3-phosphate => 1,2-Diacyl-sn-glycerol (dioctadecanoyl, n-C18:0) + Phosphate | periplasm | - | C_RS08185 | -
PLIPA1A180pp: Phospholipase A1 (phosphatidate, n-C18:0) (periplasm) | H2O + 1,2-dioctadecanoyl-sn-glycerol 3-phosphate => 2-octadecanoyl-sn-glycerol 3-phosphate + Octadecanoate (n-C18:0) | periplasm | 3.1.1.32 | C_RS22410 | -
PLIPA2A180pp: Phospholipase A2 (phosphatidate, n-C18:0) (periplasm) | H2O + 1,2-dioctadecanoyl-sn-glycerol 3-phosphate => 1-octadecanoyl-sn-glycerol 3-phosphate + H+ + Octadecanoate (n-C18:0) | periplasm | 3.1.1.4 | C_RS22410 | -
LPLIPAL1A180pp: Lysophospholipase L1 (2-acylglycerophosphotidate, n-C18:0) (periplasm) | 1-octadecanoyl-sn-glycerol 3-phosphate + H2O => Glycerol 3-phosphate + H+ + Octadecanoate (n-C18:0) | periplasm | 3.1.1.5 | C_RS02835 | -
PLIPA1G180pp: Phospholipase A1 (phosphatidylglycerol, n-C18:0) (periplasm) | H2O + Phosphatidylglycerol (dioctadecanoyl, n-C18:0) => 2-Acyl-sn-glycero-3-phosphoglycerol (n-C18:0) + H+ + Octadecanoate (n-C18:0) | periplasm | - | C_RS22410 | -
PLIPA2G180pp: Phospholipase A2 (phosphatidylglycerol, n-C18:0) (periplasm) | H2O + Phosphatidylglycerol (dioctadecanoyl, n-C18:0) => 1-Acyl-sn-glycero-3-phosphoglycerol (n-C18:0) + H+ + Octadecanoate (n-C18:0) | periplasm | - | C_RS22410 | -
LPLIPAL1G180pp: Lysophospholipase L1 (2-acylglycerophosphoglycerol, n-C18:0) (periplasm) | 1-Acyl-sn-glycero-3-phosphoglycerol (n-C18:0) + H2O => Glycerophosphoglycerol + H+ + Octadecanoate (n-C18:0) | periplasm | - | C_RS02835 | -
CLPNS181pp: Cardiolipin synthase (periplasmic, n-C18:1) | 2 Phosphatidylglycerol (dioctadec-11-enoyl, n-C18:1) <=> Cardiolipin (tetraoctadec-11-enoyl, n-C18:1) + Glycerol | periplasm | - | C_RS04120 or C_RS08015 | -
CLPNH181pp: Cardiolipin hydrolase (periplasm, n-C18:1) | Cardiolipin (tetraoctadec-11-enoyl, n-C18:1) + H2O => H+ + 1,2-dioctadec-11-enoyl-sn-glycerol 3-phosphate + Phosphatidylglycerol (dioctadec-11-enoyl, n-C18:1) | periplasm | - | - | -
PAPA181pp: Phosphatidate phosphatase (periplasmic, n-C18:1) | H2O + 1,2-dioctadec-11-enoyl-sn-glycerol 3-phosphate => 1,2-Diacyl-sn-glycerol (dioctadec-11-enoyl, n-C18:1) + Phosphate | periplasm | - | C_RS08185 | -
PLIPA1A181pp: Phospholipase A1 (phosphatidate, n-C18:1) (periplasm) | H2O + 1,2-dioctadec-11-enoyl-sn-glycerol 3-phosphate => 2-octadec-11-enoyl-sn-glycerol 3-phosphate + Octadecenoate (n-C18:1) | periplasm | - | C_RS22410 | -
PLIPA2A181pp: Phospholipase A2 (phosphatidate, n-C18:1) (periplasm) | H2O + 1,2-dioctadec-11-enoyl-sn-glycerol 3-phosphate => 1-octadec-11-enoyl-sn-glycerol 3-phosphate + H+ + Octadecenoate (n-C18:1) | periplasm | - | C_RS22410 | -
LPLIPAL1A181pp: Lysophospholipase L1 (2-acylglycerophosphotidate, n-C18:1) (periplasm) | 1-octadec-11-enoyl-sn-glycerol 3-phosphate + H2O => Glycerol 3-phosphate + H+ + Octadecenoate (n-C18:1) | periplasm | - | C_RS02835 | -
PLIPA1G181pp: Phospholipase A1 (phosphatidylglycerol, n-C18:1) (periplasm) | H2O + Phosphatidylglycerol (dioctadec-11-enoyl, n-C18:1) => 2-Acyl-sn-glycero-3-phosphoglycerol (n-C18:1) + H+ + Octadecenoate (n-C18:1) | periplasm | - | C_RS22410 | -
PLIPA2G181pp: Phospholipase A2 (phosphatidylglycerol, n-C18:1) (periplasm) | H2O + Phosphatidylglycerol (dioctadec-11-enoyl, n-C18:1) => 1-Acyl-sn-glycero-3-phosphoglycerol (n-C18:1) + H+ + Octadecenoate (n-C18:1) | periplasm | - | C_RS22410 | -
LPLIPAL1G181pp: Lysophospholipase L1 (2-acylglycerophosphoglycerol, n-C18:1) (periplasm) | 1-Acyl-sn-glycero-3-phosphoglycerol (n-C18:1) + H2O => Glycerophosphoglycerol + H+ + Octadecenoate (n-C18:1) | periplasm | - | C_RS02835 | -
PGPP161pp: Phosphatidylglycerol phosphate phosphatase (periplasm, n-C16:1) | H2O + Phosphatidylglycerophosphate (dihexadec-9-enoyl, n-C16:1) => Phosphatidylglycerol (dihexadec-9-enoyl, n-C16:1) + Phosphate | periplasm | 3.1.3.27 | C_RS02440 or C_RS08185 | -
PGPP180pp: Phosphatidylglycerol phosphate phosphatase (periplasm, n-C18:0) | H2O + Phosphatidylglycerophosphate (dioctadecanoyl, n-C18:0) => Phosphatidylglycerol (dioctadecanoyl, n-C18:0) + Phosphate | periplasm | 3.1.3.27 | C_RS02440 or C_RS08185 | -
PGPP181pp: Phosphatidylglycerol phosphate phosphatase (periplasm, n-C18:1) | H2O + Phosphatidylglycerophosphate (dioctadec-11-enoyl, n-C18:1) => Phosphatidylglycerol (dioctadec-11-enoyl, n-C18:1) + Phosphate | periplasm | 3.1.3.27 | C_RS02440 or C_RS08185 | -
PGPP120pp: Phosphatidylglycerol phosphate phosphatase (periplasm, n-C14:0) | H2O + Phosphatidylglycerophosphate (didodecanoyl, n-C12:0) => Phosphatidylglycerol (didodecanoyl, n-C12:0) + Phosphate | periplasm | 3.1.3.27 | C_RS02440 or C_RS08185 | -
PGPP140pp: Phosphatidylglycerol phosphate phosphatase (periplasm, n-C14:0) | H2O + Phosphatidylglycerophosphate (ditetradecanoyl, n-C14:0) => Phosphatidylglycerol (ditetradecanoyl, n-C14:0) + Phosphate | periplasm | - | C_RS02440 or C_RS08185 | -
PGPP141pp: Phosphatidylglycerol phosphate phosphatase (periplasm, n-C14:1) | H2O + Phosphatidylglycerophosphate (ditetradec-7-enoyl, n-C14:1) => Phosphatidylglycerol (ditetradec-7-enoyl, n-C14:1) + Phosphate | periplasm | - | C_RS02440 or C_RS08185 | -
LPLIPAL2E120: Lysophospholipase L2 (2-acylglycerophosphoethanolamine, n-C12:0) | 2-Acyl-sn-glycero-3-phosphoethanolamine (n-C12:0) + H2O => Dodecanoate (n-C12:0) + Sn-Glycero-3-phosphoethanolamine + H+ | cytosol | - | C_RS22430 | -
LPLIPAL2E140: Lysophospholipase L2 (2-acylglycerophosphoethanolamine, n-C14:0) | 2-Acyl-sn-glycero-3-phosphoethanolamine (n-C14:0) + H2O => Sn-Glycero-3-phosphoethanolamine + H+ + Tetradecanoate (n-C14:0) | cytosol | - | C_RS22430 | -
LPLIPAL2E141: Lysophospholipase L2 (2-acylglycerophosphoethanolamine, n-C14:1) | 2-Acyl-sn-glycero-3-phosphoethanolamine (n-C14:1) + H2O => Sn-Glycero-3-phosphoethanolamine + H+ + Tetradecenoate (n-C14:1) | cytosol | - | C_RS22430 | -
LPLIPAL2E160: Lysophospholipase L2 (2-acylglycerophosphoethanolamine, n-C16:0) | 2-Acyl-sn-glycero-3-phosphoethanolamine (n-C16:0) + H2O => Sn-Glycero-3-phosphoethanolamine + H+ + Hexadecanoate (n-C16:0) | cytosol | 3.1.1.5 | C_RS22430 | -
LPLIPAL2E161: Lysophospholipase L2 (2-acylglycerophosphoethanolamine, n-C16:1) | 2-Acyl-sn-glycero-3-phosphoethanolamine (n-C16:1) + H2O => Sn-Glycero-3-phosphoethanolamine + H+ + Hexadecenoate (n-C16:1) | cytosol | - | C_RS22430 | -
LPLIPAL2E180: Lysophospholipase L2 (2-acylglycerophosphoethanolamine, n-C18:0) | 2-Acyl-sn-glycero-3-phosphoethanolamine (n-C18:0) + H2O => Sn-Glycero-3-phosphoethanolamine + H+ + Octadecanoate (n-C18:0) | cytosol | 3.1.1.5 | C_RS22430 | -
LPLIPAL2E181: Lysophospholipase L2 (2-acylglycerophosphoethanolamine, n-C18:1) | 2-Acyl-sn-glycero-3-phosphoethanolamine (n-C18:1) + H2O => Sn-Glycero-3-phosphoethanolamine + H+ + Octadecenoate (n-C18:1) | cytosol | - | C_RS22430 | -
LPLIPAL2G120: Lysophospholipase L2 (2-acylglycerophosphoglycerol, n-C12:0) | 2-Acyl-sn-glycero-3-phosphoglycerol (n-C12:0) + H2O => Dodecanoate (n-C12:0) + Glycerophosphoglycerol + H+ | cytosol | - | C_RS22430 | -
LPLIPAL2G140: Lysophospholipase L2 (2-acylglycerophosphoglycerol, n-C14:0) | 2-Acyl-sn-glycero-3-phosphoglycerol (n-C14:0) + H2O => Glycerophosphoglycerol + H+ + Tetradecanoate (n-C14:0) | cytosol | - | C_RS22430 | -
LPLIPAL2G141: Lysophospholipase L2 (2-acylglycerophosphoglycerol, n-C14:1) | 2-Acyl-sn-glycero-3-phosphoglycerol (n-C14:1) + H2O => Glycerophosphoglycerol + H+ + Tetradecenoate (n-C14:1) | cytosol | - | C_RS22430 | -
LPLIPAL2G160: Lysophospholipase L2 (2-acylglycerophosphoglycerol, n-C16:0) | 2-Acyl-sn-glycero-3-phosphoglycerol (n-C16:0) + H2O => Glycerophosphoglycerol + H+ + Hexadecanoate (n-C16:0) | cytosol | - | C_RS22430 | -
LPLIPAL2G161: Lysophospholipase L2 (2-acylglycerophosphoglycerol, n-C16:1) | 2-Acyl-sn-glycero-3-phosphoglycerol (n-C16:1) + H2O => Glycerophosphoglycerol + H+ + Hexadecenoate (n-C16:1) | cytosol | - | C_RS22430 | -
LPLIPAL2G180: Lysophospholipase L2 (2-acylglycerophosphoglycerol, n-C18:0) | 2-Acyl-sn-glycero-3-phosphoglycerol (n-C18:0) + H2O => Glycerophosphoglycerol + H+ + Octadecanoate (n-C18:0) | cytosol | - | C_RS22430 | -
LPLIPAL2G181: Lysophospholipase L2 (2-acylglycerophosphoglycerol, n-C18:1) | 2-Acyl-sn-glycero-3-phosphoglycerol (n-C18:1) + H2O => Glycerophosphoglycerol + H+ + Octadecenoate (n-C18:1) | cytosol | - | C_RS22430 | -
PLIPA1E120pp: Phospholipase A1 (phosphatidylethanolamine, n-C12:0) (periplasm) | H2O + Phosphatidylethanolamine (didodecanoyl, n-C12:0) => 2-Acyl-sn-glycero-3-phosphoethanolamine (n-C12:0) + Dodecanoate (n-C12:0) + H+ | periplasm | - | C_RS22410 | -
PLIPA1E140pp: Phospholipase A1 (phosphatidylethanolamine, n-C14:0) (periplasm) | H2O + Phosphatidylethanolamine (ditetradecanoyl, n-C14:0) => 2-Acyl-sn-glycero-3-phosphoethanolamine (n-C14:0) + H+ + Tetradecanoate (n-C14:0) | periplasm | - | C_RS22410 | -
PLIPA1E141pp: Phospholipase A1 (phosphatidylethanolamine, n-C14:1) (periplasm) | H2O + Phosphatidylethanolamine (ditetradec-7-enoyl, n-C14:1) => 2-Acyl-sn-glycero-3-phosphoethanolamine (n-C14:1) + H+ + Tetradecenoate (n-C14:1) | periplasm | - | C_RS22410 | -
PLIPA1E160pp: Phospholipase A1 (phosphatidylethanolamine, n-C16:0) (periplasm) | H2O + Phosphatidylethanolamine (dihexadecanoyl, n-C16:0) => 2-Acyl-sn-glycero-3-phosphoethanolamine (n-C16:0) + H+ + Hexadecanoate (n-C16:0) | periplasm | 3.1.1.32 | C_RS22410 | -
PLIPA1E161pp: Phospholipase A1 (phosphatidylethanolamine, n-C16:1) (periplasm) | H2O + Phosphatidylethanolamine (dihexadec-9enoyl, n-C16:1) => 2-Acyl-sn-glycero-3-phosphoethanolamine (n-C16:1) + H+ + Hexadecenoate (n-C16:1) | periplasm | - | C_RS22410 | -
PLIPA1E180pp: Phospholipase A1 (phosphatidylethanolamine, n-C18:0) (periplasm) | H2O + Phosphatidylethanolamine (dioctadecanoyl, n-C18:0) => 2-Acyl-sn-glycero-3-phosphoethanolamine (n-C18:0) + H+ + Octadecanoate (n-C18:0) | periplasm | 3.1.1.32 | C_RS22410 | -
PLIPA1E181pp: Phospholipase A1 (phosphatidylethanolamine, n-C18:1) (periplasm) | H2O + Phosphatidylethanolamine (dioctadec-11-enoyl, n-C18:1) => 2-Acyl-sn-glycero-3-phosphoethanolamine (n-C18:1) + H+ + Octadecenoate (n-C18:1) | periplasm | - | C_RS22410 | -
PLIPA2E120pp: Phospholipase A2 (phosphatidylethanolamine, n-C12:0) (periplasm) | H2O + Phosphatidylethanolamine (didodecanoyl, n-C12:0) => 1-Acyl-sn-glycero-3-phosphoethanolamine (n-C12:0) + Dodecanoate (n-C12:0) + H+ | periplasm | - | C_RS22410 | -
LPLIPAL1E120pp: Lysophospholipase L1 (2-acylglycerophosphoethanolamine, n-C12:0) (periplasm) | 1-Acyl-sn-glycero-3-phosphoethanolamine (n-C12:0) + H2O => Dodecanoate (n-C12:0) + Sn-Glycero-3-phosphoethanolamine + H+ | periplasm | - | C_RS02835 | -
GPDDA2pp: Glycerophosphodiester phosphodiesterase (Glycerophosphoethanolamine) | Sn-Glycero-3-phosphoethanolamine + H2O => Ethanolamine + Glycerol 3-phosphate + H+ | periplasm | 3.1.4.46, 3.1.4.2 | C_RS13195 | -
PLIPA2E140pp: Phospholipase A2 (phosphatidylethanolamine, n-C14:0) (periplasm) | H2O + Phosphatidylethanolamine (ditetradecanoyl, n-C14:0) => 1-Acyl-sn-glycero-3-phosphoethanolamine (n-C14:0) + H+ + Tetradecanoate (n-C14:0) | periplasm | - | C_RS22410 | -
LPLIPAL1E140pp: Lysophospholipase L1 (2-acylglycerophosphoethanolamine, n-C14:0) (periplasm) | 1-Acyl-sn-glycero-3-phosphoethanolamine (n-C14:0) + H2O => Sn-Glycero-3-phosphoethanolamine + H+ + Tetradecanoate (n-C14:0) | periplasm | - | C_RS02835 | -
PLIPA2E141pp: Phospholipase A2 (phosphatidylethanolamine, n-C14:1) (periplasm) | H2O + Phosphatidylethanolamine (ditetradec-7-enoyl, n-C14:1) => 1-Acyl-sn-glycero-3-phosphoethanolamine (n-C14:1) + H+ + Tetradecenoate (n-C14:1) | periplasm | - | C_RS22410 | -
LPLIPAL1E141pp: Lysophospholipase L1 (2-acylglycerophosphoethanolamine, n-C14:1) (periplasm) | 1-Acyl-sn-glycero-3-phosphoethanolamine (n-C14:1) + H2O => Sn-Glycero-3-phosphoethanolamine + H+ + Tetradecenoate (n-C14:1) | periplasm | - | C_RS02835 | -
PLIPA2E160pp: Phospholipase A2 (phosphatidylethanolamine, n-C16:0) (periplasm) | H2O + Phosphatidylethanolamine (dihexadecanoyl, n-C16:0) => 1-Acyl-sn-glycero-3-phosphoethanolamine (n-C16:0) + H+ + Hexadecanoate (n-C16:0) | periplasm | - | C_RS22410 | -
LPLIPAL1E160pp: Lysophospholipase L1 (2-acylglycerophosphoethanolamine, n-C16:0) (periplasm) | 1-Acyl-sn-glycero-3-phosphoethanolamine (n-C16:0) + H2O => Sn-Glycero-3-phosphoethanolamine + H+ + Hexadecanoate (n-C16:0) | periplasm | - | C_RS02835 | -
PLIPA2E161pp: Phospholipase A2 (phosphatidylethanolamine, n-C16:1) (periplasm) | H2O + Phosphatidylethanolamine (dihexadec-9enoyl, n-C16:1) => 1-Acyl-sn-glycero-3-phosphoethanolamine (n-C16:1) + H+ + Hexadecenoate (n-C16:1) | periplasm | - | C_RS22410 | -
LPLIPAL1E161pp: Lysophospholipase L1 (2-acylglycerophosphoethanolamine, n-C16:1) (periplasm) | 1-Acyl-sn-glycero-3-phosphoethanolamine (n-C16:1) + H2O => Sn-Glycero-3-phosphoethanolamine + H+ + Hexadecenoate (n-C16:1) | periplasm | - | C_RS02835 | -
PLIPA2E180pp: Phospholipase A2 (phosphatidylethanolamine, n-C18:0) (periplasm) | H2O + Phosphatidylethanolamine (dioctadecanoyl, n-C18:0) => 1-Acyl-sn-glycero-3-phosphoethanolamine (n-C18:0) + H+ + Octadecanoate (n-C18:0) | periplasm | - | C_RS22410 | -
LPLIPAL1E180pp: Lysophospholipase L1 (2-acylglycerophosphoethanolamine, n-C18:0) (periplasm) | 1-Acyl-sn-glycero-3-phosphoethanolamine (n-C18:0) + H2O => Sn-Glycero-3-phosphoethanolamine + H+ + Octadecanoate (n-C18:0) | periplasm | - | C_RS02835 | -
PLIPA2E181pp: Phospholipase A2 (phosphatidylethanolamine, n-C18:1) (periplasm) | H2O + Phosphatidylethanolamine (dioctadec-11-enoyl, n-C18:1) => 1-Acyl-sn-glycero-3-phosphoethanolamine (n-C18:1) + H+ + Octadecenoate (n-C18:1) | periplasm | - | C_RS22410 | -
LPLIPAL1E181pp: Lysophospholipase L1 (2-acylglycerophosphoethanolamine, n-C18:1) (periplasm) | 1-Acyl-sn-glycero-3-phosphoethanolamine (n-C18:1) + H2O => Sn-Glycero-3-phosphoethanolamine + H+ + Octadecenoate (n-C18:1) | periplasm | - | C_RS02835 | -